ZNF710 (Homo sapiens): relations recorded in Comparative Toxicogenomics Database
This database curates links between chemicals and genes. Its gene-to-gene pairs are inferred by rule, often only because both genes are linked to the same chemical, so the cited papers may not show a direct effect.

ZNF710 has its expression controlled by NOG [PMID 27188386]; PPARA [PMID 19710929].
ZNF710 is affected by 3-methylcholanthrene [PMID 20348232]; Arsenic [PMID 24525453]; acrylamide [PMID 32763439]; aflatoxin B1 [PMID 30157460]; all-trans-retinoic acid [PMID 23830798]; amiodarone [PMID 19774075]; benzo[a]pyrene [PMID 20064835, 27901495]; crocidolite asbestos [PMID 25351596]; dicrotophos [PMID 28302478]; dorsomorphin [PMID 27188386]; doxorubicin [PMID 29803840]; lead(0) [PMID 19921347]; pirinixic acid [PMID 19710929]; silicon dioxide [PMID 25351596]; trichostatin A [PMID 28542535]; urethane [PMID 28818685]; valproic acid [PMID 23179753, 24935251, 26272509, 27188386, 28001369, 29154799].
ZNF710 is in a complex with AHR.